MNXR115159: UDP-N-acetyl-D-galactosamine:N-acetyl-D-galactosaminyl-1,3-D-galactosyl-1,4-D-galactosyl-1,4-D-glucosylceramide alpha-N-acetylgalactosaminyltransferase

Reaction: UDP-N-acetyl-alpha-D-galactosamine (MNXM1100890) + a globoside Gb4Cer (d18:1(4E)) (MNXM1104521) = UDP (MNXM1102128) + globoside Para-Forssman (d18:1(4E)) (MNXM734237)
Not balanced or not checked.
EC numbers: 2.4.1.88 (globoside alpha-N-acetylgalactosaminyltransferase)

The same reaction in each source database:
- MetaCyc 2.4.1.88-RXN: UDP-N-acetyl-alpha-D-galactosamine + a globotetraosylceramide => Forssman globoside + H+ + UDP
- ModelSEED rxn02920 (UDP-N-acetyl-D-galactosamine:N-acetyl-D-galactosaminyl-1,3-D-galactosyl-1,4-D-galactosyl-1,4-D-glucosylceramide alpha-N-acetylgalactosaminyltransferase; Forssman synthase; R04182; UDP-N-acetyl-D-galactosamine:N-acetyl-D-galactosaminyl-(1->3)-D-galactosyl-(1->4)-D-galactosyl-(1->4)-D-glucosyl-(1<->1)-ceramide alpha-N-acetyl-D-galactosaminyltransferase; UDP-N-acetyl-D-galactosamine:N-acetyl-D-galactosaminyl-1,3-D-; UDP-N-acetyl-D-galactosamine:N-acetyl-D-galactosaminyl-1,3-D-galactosyl-1,4-D-galactosyl-1,4-D-glucosylceramide alpha-N-acetyl-D-galactosaminyltransferase; alpha-N-acetylgalactosaminyltransferase; galactosyl-1,4-D-galactosyl-1,4-D-glucosylceramide; globoside acetylgalactosaminyltransferase; globoside alpha-N-acetylgalactosaminyltransferase; uridine diphosphoacetylgalactosamine-globoside alpha-acetylgalactosaminyltransferase): UDP-N-acetyl-D-galactosamine + Globoside = UDP + Forssman hapten
- ModelSEED rxn42491: Globoside + UDP-GalNAc = UDP + Forssman hapten
